Ortholog: pyrroloquinoline quinone biosynthesis protein D
KEGG ortholog K06138
Symbol: pqqD

## Functional classification
KEGG Orthology (KO) > Not Included in Pathway or Brite > Poorly characterized > General function prediction only

## Genes in model organisms
Pseudomonas aeruginosa PAO1: pqqD

## References
Toyama H et al. Sequence analysis of pqq genes required for biosynthesis of pyrroloquinoline quinone in Methylobacterium extorquens AM1 and the purification of a biosynthetic intermediate. Microbiology 143 ( Pt 2):595-602 (1997) PMID:9043136
